Text mining of the figure suggests these Homo sapiens genes: CD44, CXCL12, EGF, HGF, EGFR, CXCR4, CTNNB1

Caption: As a signal integration platform, the ectodomain of the CD44v6 molecule can be bound with several cytokines, such as EGF, HGF, VEGF, and CXCL12, which are known to be potent in inducing cell proliferation, anti-apoptosis, migration, and angiogenesis through activating MAPK/ERK signaling pathway (red line) and PI3K/Akt signaling pathway (yellow line) after binding with their receptors. Moreover, due to the existing crosstalk between PI3K/Akt and Wnt/β-catenin (see ref. ), β-catenin translocates into the nucleus to promote the expression of EMT-associated genes, thus enabling the invasive and metastasis capabilities of CRC cells to be improved (green line)
Paper: CD44v6 engages in colorectal cancer progression. Lixin Ma, et al. Cell Death Dis. 2019 Jan;10(1):30. PMC6328617, F3
Pathway figure: CD44v6 engages in colorectal cancer progression
